EC 4.1.99.1: tryptophanase

Other names: L-tryptophan indole-lyase; TNase
Class: Lyases (EC 4.-.-.-) > Carbon-carbon lyases (EC 4.1.-.-) > Other carbon-carbon lyases (EC 4.1.99.-)
Reaction catalysed:
- L-tryptophan + H2O = indole + pyruvate + NH4(+)
Rhea reactions: L-tryptophan + H2O = indole + pyruvate + NH4(+) (RHEA:19553)
Comments:
- The enzyme cleaves a carbon-carbon bond, releasing indole and an unstable enamine product that tautomerizes to an imine form, which undergoes a hydrolytic deamination to form pyruvate and ammonia.
- The latter reaction, which can occur spontaneously, can also be catalyzed by EC 3.5.99.10.
- Also catalyzes 2,3-elimination and beta-replacement reactions of some indole-substituted tryptophan analogs of L-cysteine, L-serine and other 3-substituted amino acids.
Cofactors recorded on its proteins: pyridoxal 5'-phosphate (56)
Pathways recorded on its proteins:
- Amino-acid degradation; L-tryptophan degradation via pyruvate pathway; indole and pyruvate from L-tryptophan (56)

Swiss-Prot proteins (56 in 55 organisms):
- Aeromonas hydrophila subsp. hydrophila (strain ATCC 7966 / DSM 30187 / BCRC 13018 / CCUG 14551 / JCM 1027 / KCTC 2358 / NCIMB 9240 / NCTC 8049): tnaA (A0KJP3)
- Aeromonas salmonicida (strain A449): tnaA (A4SNA7)
- Aeropyrum pernix (strain ATCC 700893 / DSM 11879 / JCM 9820 / NBRC 100138 / K1): tnaA (Q9YCI2)
- Caldanaerobacter subterraneus subsp. tengcongensis (strain DSM 15242 / JCM 11007 / NBRC 100824 / MB4) (Thermoanaerobacter tengcongensis): tnaA (Q8R9K5)
- Chromobacterium violaceum (strain ATCC 12472 / DSM 30191 / JCM 1249 / CCUG 213 / NBRC 12614 / NCIMB 9131 / NCTC 9757 / MK): tnaA (Q7NYV9)
- Citrobacter koseri (strain ATCC BAA-895 / CDC 4225-83 / SGSC4696): tnaA (A8AKE2)
- Clostridium tetani (strain Massachusetts / E88): tnaA (Q894M8)
- Escherichia coli (strain 55989 / EAEC): tnaA (B7L853)
- Escherichia coli (strain ATCC 8739 / DSM 1576 / NBRC 3972 / NCIMB 8545 / WDCM 00012 / Crooks): tnaA (B1IX30)
- Escherichia coli (strain K12 / DH10B): tnaA (B1X9T7)
- Escherichia coli (strain K12 / MC4100 / BW2952): tnaA (C4ZYY6)
- Escherichia coli (strain K12): tnaA (P0A853)
- Escherichia coli (strain SE11): tnaA (B6I3U1)
- Escherichia coli (strain SMS-3-5 / SECEC): tnaA (B1LL35)
- Escherichia coli O127:H6 (strain E2348/69 / EPEC): tnaA (B7UMH5)
- Escherichia coli O139:H28 (strain E24377A / ETEC): tnaA (A7ZTR3)
- Escherichia coli O157:H7: tnaA (Q8XB34)
- Escherichia coli O157:H7 (strain EC4115 / EHEC): tnaA (B5YXB2)
- Escherichia coli O17:K52:H18 (strain UMN026 / ExPEC): tnaA (B7NF25)
- Escherichia coli O45:K1 (strain S88 / ExPEC): tnaA (B7MGC9)
- Escherichia coli O6:H1 (strain CFT073 / ATCC 700928 / UPEC): tnaA (Q8FBV2)
- Escherichia coli O6:K15:H31 (strain 536 / UPEC): tnaA (Q0TB00)
- Escherichia coli O7:K1 (strain IAI39 / ExPEC): tnaA (B7NR10)
- Escherichia coli O8 (strain IAI1): tnaA (B7M560)
- Escherichia coli O81 (strain ED1a): tnaA (B7N212)
- Escherichia coli O9:H4 (strain HS): tnaA (A8A6H0)
- Escherichia fergusonii (strain ATCC 35469 / DSM 13698 / CCUG 18766 / IAM 14443 / JCM 21226 / LMG 7866 / NBRC 102419 / NCTC 12128 / CDC 0568-73): tnaA (B7LK50)
- Haemophilus influenzae: tnaA (O07674)
- Haemophilus influenzae (strain 86-028NP): tnaA (Q4QML4)
- Halobacterium salinarum (strain ATCC 29341 / DSM 671 / R1): tnaA (B0R7Q6)
- Halobacterium salinarum (strain ATCC 700922 / JCM 11081 / NRC-1) (Halobacterium halobium): tnaA (Q9HMV2)
- Histophilus somni (strain 129Pt) (Haemophilus somnus): tnaA (Q0I3R5)
- Histophilus somni (strain 2336) (Haemophilus somnus): tnaA (B0UTZ3)
- Hyphomonas neptunium (strain ATCC 15444): tnaA (Q0C406)
- Klebsiella aerogenes (Enterobacter aerogenes): tnaA (Q59342)
- Nitratidesulfovibrio vulgaris (strain ATCC 29579 / DSM 644 / CCUG 34227 / NCIMB 8303 / VKM B-1760 / Hildenborough) (Desulfovibrio vulgaris): tnaA (Q729Z3)
- Nitratidesulfovibrio vulgaris (strain DP4) (Desulfovibrio vulgaris): tnaA (A1VC86)
- Pasteurella multocida (strain Pm70): tnaA (Q9CL27)
- Photorhabdus laumondii subsp. laumondii (strain DSM 15139 / CIP 105565 / TT01) (Photorhabdus luminescens subsp. laumondii): tnaA (Q7N8C9)
- Proteus inconstans: tnaA (Q9ZNA8)
- Proteus vulgaris: tnaA (P28796)
- Rhodobacter capsulatus (Rhodopseudomonas capsulata): tnaA (O30971)
- Salinibacter ruber (strain DSM 13855 / M31): tnaA (Q2S1V4)
- Shewanella sediminis (strain HAW-EB3): tnaA (A8G097)
- Shigella boydii serotype 18 (strain CDC 3083-94 / BS512): tnaA (B2TUR7)
- Shigella flexneri: tnaA (P0A854)
- Shigella flexneri serotype 5b (strain 8401): tnaA (Q0SYP7)
- Symbiobacterium thermophilum (strain DSM 24528 / JCM 14929 / IAM 14863 / T): tnaA1 (P31014), tnaA2 (P31015)
- Vibrio cholerae serotype O1 (strain ATCC 39315 / El Tor Inaba N16961): tnaA (Q9KN05)
- Vibrio cholerae serotype O1 (strain ATCC 39541 / Classical Ogawa 395 / O395): tnaA (A5EYI0)
- Vibrio cholerae serotype O1 (strain M66-2): tnaA (C3LUI5)
- Vibrio parahaemolyticus serotype O3:K6 (strain RIMD 2210633): tnaA (Q87JQ6)
- Vibrio vulnificus (strain CMCP6): tnaA (Q8D5Q4)
- Vibrio vulnificus (strain YJ016): tnaA (Q7MCR1)
- Yersinia enterocolitica serotype O:8 / biotype 1B (strain NCTC 13174 / 8081): tnaA (A1JJH3)
